Assembly and activation of the TLR4 pathway
Molecular mechanisms underlying cyclophosphamide-induced ovarian injury and protective strategies. Ehab E. Sharata, et al. Naunyn Schmiedebergs Arch Pharmacol. 2025 Sep 12;399(2). PMC12901320, F3

The assembly and activation of the TLR4 pathway. This figure depicts the innate immune response to DAMPs released from injured cells due to cyclophosphamide. DAMPs are recognized by TLRs on macrophages, dendritic cells, and mast cells. TLR activation triggers downstream signaling cascades involving adaptor proteins (MyD88, TIRAP, TRAM, TRIF) and kinases (IRAK), leading to activation of TRAF-6 and IRF3. These transcription factors, along with NF-κB, AP-1, and interferon regulatory factors, translocate to the nucleus to induce expression of inflammatory cytokines

Candidate Homo sapiens genes, from OCR of the figure and alias matching: TIRAP, MYD88, TRAF6, IRF3
